Text mining of the figure suggests these Homo sapiens genes: SNX4, ATG13

Caption: Schematic model depicting assembly of the Atg1 kinase complex. Atg17 first interacts with the Atg13-Vac8 proteins. Atg13 and Atg1 may be phosphorylated by Tor and/or PKA (; ) or by downstream effectors. The highly phosphorylated form of Atg13 has a lower affinity for Atg1 () and this form of the complex may promote the Cvt pathway. Partial dephosphorylation of Atg13 and Atg1 allows the assembly of the putative holo-complex that triggers autophagy. Atg17 is depicted as interacting with Atg1 via Atg13, but the interaction may be direct (see text). Factors that have previously been characterized as being relatively specific for the Cvt pathway are depicted in gray. The timing of assembly of the Atg11, Atg20, and Atg24 proteins is not known as denoted by dotted lines. See text for additional details.
Paper: Atg17 Regulates the Magnitude of the Autophagic Response. Heesun Cheong, et al. Mol Biol Cell. 2005 Jul;16(7):3438-3453. PMC1165424, F1
Pathway figure: Schematic model depicting assembly of the Atg1 kinase complex
